Text mining of the figure suggests these Homo sapiens genes: RPE, MAEL, APC, MAP2

Caption: Molecular pathways were predicted according to the Genoscope and KEGG databases. The squares correspond to protein abundance (nitrogen limitation versus control) and the circles correspond to mRNA expression (nitrogen limitation versus control). The data presented here were taken from four biologically independent replicates.
Paper: Trade-Off between Growth and Carbohydrate Accumulation in Nutrient-Limited Arthrospira sp. PCC 8005 Studied by Integrating Transcriptomic and Proteomic Approaches. Orily Depraetere, et al. PLoS One. 2015;10(7):e0132461. PMC4509649, F3
Pathway figure: Trade-Off between Growth and Carbohydrate Accumulation in Nutrient-Limited Arthrospira sp. PCC 8005 Studied by Integrating Transcriptomic and Proteomic Approaches
